TBP: innate immunity interactions
Curated in InnateDB. Organism: Homo sapiens.

- TBP physically associates with CD3G promoter (physical association). chromatin immunoprecipitation assay, T cell, T-lymphoma cell line, PMID 17822534
- TBP physically associates with MDM2 promoter (physical association; MDM2 DNA). chromatin immunoprecipitation assay, T cell, acute lymphoblastic leukemia cell line, PMID 15155458